3-dehydroquinate synthase (gene AROB, UniProt Q6G1N8, HMDBP12984); also called DHQS

Organism: Bartonella henselae str. Houston-1
EC: 4.2.3.4
Specific function: Catalyzes the conversion of 3-deoxy-D-arabino-heptulosonate 7-phosphate (DAHP) to dehydroquinate (DHQ).
Domains: DHQ_synthase (PF01761)

Associated metabolites
D-Erythrose

Pathways
Biosynthesis of amino acids (map01230); Biosynthesis of secondary metabolites (map01110); chorismate biosynthesis; Phenylalanine, tyrosine and tryptophan biosynthesis (map00400)

Gene Ontology
Biological process: cellular amino acid biosynthetic process; aromatic amino acid family biosynthetic process; chorismate biosynthetic process
Cellular component: cytoplasm
Molecular function: nucleotide binding; metal ion binding; 3-dehydroquinate synthase activity

References
PMID 15210978